A KEGG ortholog group

Reactions catalysed
Butanoyl-CoA + NAD+ <=> Crotonoyl-CoA + NADH + H+ (R01171)
Acyl-[acyl-carrier protein] + NAD+ <=> trans-2,3-Dehydroacyl-[acyl-carrier protein] + NADH + H+ (R01403)
Butyryl-[acp] + NAD+ <=> But-2-enoyl-[acyl-carrier protein] + NADH + H+ (R04429)
Dodecanoyl-[acyl-carrier protein] + NAD+ <=> trans-Dodec-2-enoyl-[acp] + NADH + H+ (R04724)
Hexanoyl-[acp] + NAD+ <=> trans-Hex-2-enoyl-[acp] + NADH + H+ (R04955)
Octanoyl-[acp] + NAD+ <=> trans-Oct-2-enoyl-[acp] + NADH + H+ (R04958)
Decanoyl-[acp] + NAD+ <=> trans-Dec-2-enoyl-[acp] + NADH + H+ (R04961)
Tetradecanoyl-[acp] + NAD+ <=> trans-Tetradec-2-enoyl-[acp] + NADH + H+ (R04966)
Hexadecanoyl-[acp] + NAD+ <=> trans-Hexadec-2-enoyl-[acp] + NADH + H+ (R04969)

Pathways
Fatty acid biosynthesis (map00061)
Butanoate metabolism (map00650)
Metabolic pathways (map01100)
Biosynthesis of secondary metabolites (map01110)
Microbial metabolism in diverse environments (map01120)
Carbon metabolism (map01200)
Fatty acid metabolism (map01212)

Modules
Fatty acid biosynthesis, elongation (M00083)

Functional classification
KEGG Orthology (KO) > Brite Hierarchies > Protein families: metabolism > Lipid biosynthesis proteins
Enzymes > 1. Oxidoreductases > 1.3  Acting on the CH-CH group of donors > 1.3.1  With NAD+ or NADP+ as acceptor > 1.3.1.9  enoyl-[acyl-carrier-protein] reductase (NADH)
Enzymes > 1. Oxidoreductases > 1.3  Acting on the CH-CH group of donors > 1.3.1  With NAD+ or NADP+ as acceptor > 1.3.1.44  trans-2-enoyl-CoA reductase (NAD+)
Lipid biosynthesis proteins > Fatty acid synthase > Component type

This ortholog is enoyl-[acyl-carrier protein] reductase / trans-2-enoyl-CoA reductase (NAD+).
KEGG ortholog K00209
Symbol: fabV, ter
EC: 1.3.1.9, 1.3.1.44

Genes in model organisms
Pseudomonas aeruginosa PAO1: PA2950

Cross-references
COG: COG3007
GO: 0004318 0050343

References
Massengo-Tiasse RP and Cronan JE. Vibrio cholerae FabV defines a new class of enoyl-acyl carrier protein reductase. J Biol Chem 283:1308-16 (2008) doi:10.1074/jbc.M708171200
Lu H and Tonge PJ. Mechanism and inhibition of the FabV enoyl-ACP reductase from Burkholderia mallei. Biochemistry 49:1281-9 (2010) doi:10.1021/bi902001a
Hoffmeister M et al. Mitochondrial trans-2-enoyl-CoA reductase of wax ester fermentation from Euglena gracilis defines a new family of enzymes involved in lipid synthesis. J Biol Chem 280:4329-38 (2005) doi:10.1074/jbc.M411010200
Tucci S and Martin W. A novel prokaryotic trans-2-enoyl-CoA reductase from the spirochete Treponema denticola. FEBS Lett 581:1561-6 (2007) doi:10.1016/j.febslet.2007.03.013
